Intermittent Hypoxia on Cytokine Expression Involved in Insulin Resistance
Effects of Intermittent Hypoxia on Cytokine Expression Involved in Insulin Resistance. Tomoko Uchiyama, et al. Int J Mol Sci. 2021 Dec;22(23):12898. PMC8657675, F4

IH-induced dysfunctions in adipose tissues, skeletal muscle cells, and hepatocytes. Adipose tissues, skeletal muscle, and the liver are the main endocrine organs producing adipokines, myokines, and hepatokines, respectively. IH stimuli induce the expression/secretion of cytokines, which induce and/or worsen insulin resistance, glucose intolerance, and T2DM in adipocytes, skeletal muscle cells, and hepatocytes. IH also inhibits glucose-induced insulin secretion via the downregulation of CD38 [] and vascular smooth muscle proliferation via IL-6-induced epiregulin expression [,]. IH promoted the production of TNF-α, IL-1β, and IL-6 and caused inflammation and cell apoptosis in pancreatic tissue via the MAPK signaling pathway []. Black up and down arrows mean increment and decrease, respectively.

Candidate Homo sapiens genes, from OCR of the figure and alias matching: IH, RETN, CCL2
